2-hydroxyisobutyrylated enzymes involved in TCA cycle, pentose phosphate pathway, pyruvate metabolism, glycolysis/gluconeogenesis and starch biosynthesis pathways
Proteome-wide Analysis of Lysine 2-hydroxyisobutyrylation in Developing Rice (Oryza sativa) Seeds. Xiaoxi Meng, et al. Sci Rep. 2017;7:17486. PMC5727541, Figure 4

2-hydroxyisobutyrylated enzymes involved in TCA cycle, pentose phosphate pathway, pyruvate metabolism, glycolysis/gluconeogenesis and starch biosynthesis pathways. Proteins highlighted in green color are modified by 2-hydroxyisobutyrylation only, and proteins highlighted in red color are modified by both acetylation and 2-hydroxyisobutyrylation. The identified 2-hydroxyisobutyrylation sites and acetylation sites of enzymes in Fig. 4 are listed in Supplementary Table .

Automatic matches of the figure's words to Homo sapiens gene names (unchecked): G6PD, PGLS, PGD, TKT, RPE, RPIA, GAPDH, DLAT, DLD, FH, SDHA, DLST, OGDH
